Caption: Proposed biosynthetic pathway of the iodo-thiobenzoate of calicheamicin γ1I
Paper: Sequential Reconstruction of Calicheamicin γ1I Iodo-thiobenzoate by Selective Carrier Protein Trapping Reveals a Flavin-Dependent Iodinase. Fang Pang, et al. Angew Chem Int Ed Engl. 2025 Aug 18;64(34). PMC12469858, F6
Pathway figure: Sequential Reconstruction of Calicheamicin G1I Iodo-thiobenzoate by Selective Carrier Protein Trapping Reveals a Flavin-Dependent Iodinase
